Relations of Homo sapiens GPR26 in Comparative Toxicogenomics Database, through Pathway Commons

GPR26 is affected by aflatoxin B1 [PMID 27153756]; benzo[a]pyrene [PMID 27901495]; cadmium atom [PMID 24376830]; hydroquinone O-beta-D-glucopyranoside [PMID 17103032]; kojic acid [PMID 16595896]; lead(0) [PMID 28903495]; paracetamol [PMID 26690555]; valproic acid [PMID 29154799].